Protein lipoylation via endogenous pathway in Paraburkholderia phymatum (strain DSM 17167 / CIP 108236 / LMG 21445 / STM815) (Burkholderia phymatum)

Class: Protein modification

Sub-pathway: protein N(6)-(lipoyl)lysine from octanoyl-[acyl-carrier-protein]
Step 1 of 2: Octanoyltransferase, gene lipB (Bphy_0216), UniProt B2JC45, EC 2.3.1.181
  octanoyl-[ACP] + L-lysyl-[protein] = N(6)-octanoyl-L-lysyl-[protein] + holo-[ACP] + H(+) [RHEA:17665]
  Location: Cytoplasm
  Function: Catalyzes the transfer of endogenously produced octanoic acid from octanoyl-acyl-carrier-protein onto the lipoyl domains of lipoate-dependent enzymes. Lipoyl-ACP can also act as a substrate although octanoyl-ACP is likely to be the physiological substrate.
  Evidence for the pathway: by sequence model
